Automatic matches of the figure's words to Homo sapiens gene names (unchecked): TP53BP1, RIF1, BRCA1

Caption: The 53BP1•RIF1 complex suppresses HR, and BRCA1 promotes HR. (A) The 53BP1•RIF1 complex suppresses DNA end resection in G1 phase. (B) BRCA1 inhibits RIF1 accumulation at DSB sites and enables DNA end resection in G2 phase.
Paper: Opposing roles of RNF8/RNF168 and deubiquitinating enzymes in ubiquitination-dependent DNA double-strand break response signaling and DNA-repair pathway choice. Shinichiro Nakada. J Radiat Res. 2016 Aug;57(Suppl 1):i33-i40. PMC4990112, F1
Pathway figure: The 53BP1•RIF1 complex suppresses HR, and BRCA1 promotes HR
